A lipid-related gene of Mus musculus (LIPID MAPS Proteome Database).

EC Number: 5.3.99.4
Catalytic Activity: (5Z,13E)-(15S)-9-alpha,11-alpha-epidioxy-15- hydroxyprosta-5,13-dienoate = (5Z,13E)-(15S)-6,9-alpha-epoxy-11- alpha,15-dihydroxyprosta-5,13-dienoate.
Cofactor: Name=heme; Xref=ChEBI:CHEBI:30413; Evidence={ECO:0000250};
Function: Catalyzes the isomerization of prostaglandin H2 to prostacyclin (= prostaglandin I2).
Similarity: Belongs to the cytochrome P450 family. {ECO:0000305}.
Subcellular Location: Endoplasmic reticulum membrane; Single-pass membrane protein.
GO function: heme binding (IBA); iron ion binding (IEA); monooxygenase activity (IEA); oxidoreductase activity, acting on paired donors, with incorporation or reduction of molecular oxygen (IEA); prostaglandin-I synthase activity (ISS)
GO process: apoptotic signaling pathway (IEA); cellular response to hypoxia (ISS); cellular response to interleukin-1 (ISS); cellular response to interleukin-6 (ISS); negative regulation of inflammatory response (ISS); negative regulation of NF-kappaB transcription factor activity (ISS); negative regulation of nitric oxide biosynthetic process (ISS); positive regulation of angiogenesis (ISS); positive regulation of execution phase of apoptosis (ISS); positive regulation of peroxisome proliferator activated receptor signaling pathway (ISS); prostaglandin biosynthetic process (ISS); regulation of apoptotic process (IBA)
GO component: caveola (ISS); endoplasmic reticulum (ISS); extracellular space (ISS); integral component of membrane (IEA); nucleus (ISS)
Domains: Cytochrome P450; Cytochrome P450, E-class, group IV; Cytochrome P450, cholesterol 7-alpha-monooxygenase-type; Prostacyclin synthase

Together, these records describe Ptgis, prostaglandin I2 (prostacyclin) synthase (Mus musculus).